Reaction: H2O + Benzyloxycarbonyl-Gly-Leu-Gly-Phe <-> Benzyloxycarbonyl-Gly + Leu-Gly-Phe (SABIO-RK)
MetaNetX Reaction: MNXR132391

Bacillus thermoproteolyticus: thermolysin (EC 3.4.24.27), npr (P00800). Source: Thermolysin: kinetic study with oligopeptides (PMID 4993757).
  - Benzyloxycarbonyl-Gly-Leu-Gly-Phe + H2O => Leu-Gly-Phe + Benzyloxycarbonyl-Gly; rate law Michaelis-Menten; pH 7, 40 °C; kcat/Km(Benzyloxycarbonyl-Gly-Leu-Gly-Phe) 1.2e+04 M^-1 s^-1, concentration(unknown compound) 0.0004 mg/ml, kcat 131.6 s^-1, concentration(Benzyloxycarbonyl-Gly-Leu-Gly-Phe) 0 to 0.025 M, Km(Benzyloxycarbonyl-Gly-Leu-Gly-Phe) 0.011 M